Possible Homo sapiens genes, matched automatically to the figure's text: LINC00908, CRNDE, HOXB-AS3, IGF2, STAT3, BPI, SQLE, RPS6, SMIM22, SP4

Caption: Micropeptides encoded by lncRNAs regulate tumor malignant behaviorsa Linc00998 encodes micropeptide SMIM30 promotes HCC development by inducing SRC/YES1 membrane anchoring and MAPK pathway activation. b lncRNA LOC90024 encodes small protein SRSP induces "cancerous" Sp4 splicing variant formation. c Linc00908 encodes peptide ASPRS, which interacts directly with STAT3, thereby suppressing STAT3 phosphorylation. ASPRS also decreased VEGF levels and inhibited angiogenesis. d Linc00266 encodes RBRP peptide and RBRP interacts directly with IGF2BP1 thus promoting the mRNA stability of c-Myc by enhancing m6A recognition. e Micropeptide CASIMO1 are exerted via the SQLE protein and downstream ERK signaling pathway, thus affecting the cell metabolism equilibrium f LncRNA CRNDE encodes a peptide, CRNDEP, and the peptide promotes the formation of stress granules and affects cell proliferation and oxygen metabolism. g LncRNA HOXB-AS3 encodes the peptide HOXB-AS3 aa, which competitively binds hnRNP A1 and antagonizes hnRNP A1-mediated PKM splicing regulation. h IRES-dependent MELOE-3 aa antigens provide promising T cell targets for immunotherapy of melanoma. i Linc01420 encodes nobody, which binds EDC4 to regulate mRNA degradation. Linc01420 may promote nasopharyngeal carcinoma invasion and metastasis via this pathway. j LncRNA UBAP1-AST6 encodes UBAP1-AST6, which is a cancer-promoting factor in lung cancer cells.
Paper: Emerging role of long noncoding RNA-encoded micropeptides in cancer. Mujie Ye, et al. Cancer Cell Int. 2020;20:506. PMC7565808, Fig. 1
Pathway figure: Micropeptides encoded by lncRNAs regulate tumor malignant behaviorsa Linc00998 encodes micropeptide SMIM30 promotes HCC development by inducing SRC/YES1 membrane anchoring and MAPK pathway activation
